Reaction: H2O + CDP-1,2-diacylglycerol <-> CMP + 1,2-Diacyl-sn-glycerol 3-phosphate (SABIO-RK)
Pathways: Biosynthesis of secondary metabolites; Glycerophospholipid metabolism
KEGG Reaction: R01797